Dichlorvos
Esox lucius, Comparative Toxicogenomics Database, MeSH D004006

Dichlorvos results in decreased activity of protein:
- ACHE (PMID 11246494)
